Casp14: innate immunity interactions
Curated in InnateDB. Organism: Mus musculus.

- Cleavage reaction involving CASP10 and Casp14 (protein cleavage; CASP10 as enzyme, Casp14 as enzyme target). protease assay, PMID 9823333
- Cleavage reaction involving CASP8 and Casp14 (protein cleavage; CASP8 as enzyme, Casp14 as enzyme target). protease assay, PMID 9823333
- Cleavage reaction involving GZMB and Casp14 (protein cleavage; GZMB as enzyme, Casp14 as enzyme target). protease assay, PMID 9823333